Peduoviridae DNA polymerase exonuclease subunit
KEGG ortholog K27546
